kappa-carrageenan degradation (MetaCyc pathway; reactions matched in BKMS-react)

- kappa-carrageenase (EC 3.2.1.83): kappa-carrageenose + H2O = neocarrabiose sulfate + neocarratetraose 4-O-disulfate
   note: natural substrates
   ids: MetaCyc 3.2.1.83-RXN
-  (EC 3.1.6): neocarrabiose sulfate + H2O = neocarrabiose + sulfate + H+
   note: natural substrates
   ids: MetaCyc RXN-12439
-  (EC 3.1.6): neocarratetraose 4-O-disulfate + H2O = neocarratetraose 4-O-sulfate + sulfate + H+
   note: natural substrates
   ids: MetaCyc RXN-12436
-  (EC 3.2.1): neocarratetraose 4-O-sulfate + H2O = neocarrabiose + neocarrabiose sulfate
   note: natural substrates
   ids: MetaCyc RXN-12435
Gene names in square brackets are Swiss-Prot proteins with that EC number.